Pyridoxal 5'-phosphate salvage in Rhodopseudomonas palustris (strain HaA2)

Class: Cofactor metabolism

Sub-pathway: pyridoxal 5'-phosphate from pyridoxamine 5'-phosphate
Step 1 of 1: Pyridoxine/pyridoxamine 5'-phosphate oxidase, gene pdxH (RPB_1205), UniProt Q2J0U5, EC 1.4.3.5
  pyridoxamine 5'-phosphate + O2 + H2O = pyridoxal 5'-phosphate + H2O2 + NH4(+) [RHEA:15817]
  pyridoxine 5'-phosphate + O2 = pyridoxal 5'-phosphate + H2O2 [RHEA:15149]
  Cofactors: FMN
  Evidence for the pathway: by sequence model

Sub-pathway: pyridoxal 5'-phosphate from pyridoxine 5'-phosphate
Step 1 of 1: Pyridoxine/pyridoxamine 5'-phosphate oxidase, gene pdxH (RPB_1205), UniProt Q2J0U5, EC 1.4.3.5
  pyridoxamine 5'-phosphate + O2 + H2O = pyridoxal 5'-phosphate + H2O2 + NH4(+) [RHEA:15817]
  pyridoxine 5'-phosphate + O2 = pyridoxal 5'-phosphate + H2O2 [RHEA:15149]
  Cofactors: FMN
  Function: Catalyzes the oxidation of either pyridoxine 5'-phosphate (PNP) or pyridoxamine 5'-phosphate (PMP) into pyridoxal 5'-phosphate (PLP).
  Evidence for the pathway: by sequence model
